Organism: Mycobacterium vanbaalenii PYR-1
Source: RegPrecise 3
Regulator type: Transcription factor
Size: 1 genes in 1 operons
Method: comparative genomics reconstruction; positions are relative to the first gene's start codon

Regulated operons:
Operon pcaC
  Site: GAATTGGCCCAT-(12)-GAATTGAACCAT at -27 (score 9.8)
  pcaC (Mvan_5624): 4-carboxymuconolactone decarboxylase domain/alkylhydroperoxidase AhpD family core domain protein

Regulon: MSMEG_4140 regulon
Biological process: Metabolite transport
Regulator family: GntR/MocR
Regulator locus tag: Mvan_5625
Regulog: MSMEG_4140 - Mycobacteriaceae
